Reaction: coformycin + NADP(+) = NADPH
Not balanced or not checked.
Compounds:
- coformycin (MNXM3950; chebi:57682), C11H17N4O5, charge 1, SMILES OC[C@H]1O[C@@H](N2C=NC3=C2[NH+]=CNC[C@H]3O)[C@H](O)[C@@H]1O
- NADP(+) (MNXM5; chebi:58349), C21H25N7O17P3, charge -3, SMILES NC(=O)C1=CC=C[N+]([C@@H]2O[C@H](COP(=O)([O-])OP(=O)([O-])OC[C@H]3O[C@@H](N4C=NC5=C4N=CN=C5N)[C@H](OP(=O)([O-])[O-])[C@@H]3O)[C@@H](O)[C@H]2O)=C1
- NADPH (MNXM738702; chebi:57783), C21H26N7O17P3, charge -4, SMILES NC(=O)C1=CN([C@@H]2O[C@H](COP(=O)([O-])OP(=O)([O-])OC[C@H]3O[C@@H](N4C=NC5=C4N=CN=C5N)[C@H](OP(=O)([O-])[O-])[C@@H]3O)[C@@H](O)[C@H]2O)C=CC1

The same reaction in each source database:
- ModelSEED: NADP + Coformycin = NADPH + 2 H+

Names: 8-oxocoformycin reductase
EC numbers: 1.1.1.235 (8-oxocoformycin reductase)
Source identifiers: ModelSEED rxn40831
MetaNetX MNXR183695
